# FEM1C
Organism: Homo sapiens
Identifier: Q96JP0
Protein name: Protein fem-1 homolog C

Regulation collected from pathway and interaction resources:
1. AR (Androgen receptor) regulates transcription of FEM1C [HTRIdb; PMID 20610535]

Intercellular roles and location: intracellular